OptFlux repository model iFap484: ferroxamine
Organism: Faecalibacterium prausnitzii
5 reactions and 9 genes.

reaction | equation | compartment | EC | gene rule | PMID
FEOXAMabcpp: ferroxamine transport via ABC system (periplasm) | ATP_C10H16N5O13P3 [cytosol] + H2O_H2O [cytosol] + ferroxamine [extraorganism] → ADP_C10H15N5O10P2 [cytosol] + H+ [cytosol] + Phosphate_H3O4P [cytosol] + ferroxamine [cytosol] | several | - | FAEPRAA2165_01461 and FAEPRAA2165_02911 and FAEPRAA2165_03107 and FAEPRAA2165_01462 and FAEPRAA2165_01463 and FAEPRAA2165_02910 and FAEPRAA2165_03110 and FAEPRAA2165_01464 and FAEPRAA2165_03108 | -
FEOXAMR1: ferroxamine reductase | Flavin adenine dinucleotide reduced_C27H35N9O15P2 + 2 ferroxamine → 2 H+ + Flavin adenine dinucleotide oxidized_C27H33N9O15P2 + 2 Fe2+_Fe + 2 ferroxamine minus Fe(3)_C25H46N6O8 | cytosol | - | FAEPRAA2165_01461 and FAEPRAA2165_02911 and FAEPRAA2165_03107 and FAEPRAA2165_01462 and FAEPRAA2165_01463 and FAEPRAA2165_02910 and FAEPRAA2165_03110 and FAEPRAA2165_01464 and FAEPRAA2165_03108 | -
FEOXAMUtpp: ferroxamine (minus Fe3) secretion (to periplasm) | H+ [extraorganism] + ferroxamine minus Fe(3)_C25H46N6O8 [cytosol] → H+ [cytosol] + ferroxamine minus Fe(3)_C25H46N6O8 [extraorganism] | several | - | FAEPRAA2165_01461 and FAEPRAA2165_02911 and FAEPRAA2165_03107 and FAEPRAA2165_01462 and FAEPRAA2165_01463 and FAEPRAA2165_02910 and FAEPRAA2165_03110 and FAEPRAA2165_01464 and FAEPRAA2165_03108 | -
FEOXAMR2: ferroxamine reductase | Reduced FMN_C17H21N4O9P + 2 ferroxamine → 2 H+ + FMN_C17H21N4O9P + 2 Fe2+_Fe + 2 ferroxamine minus Fe(3)_C25H46N6O8 | cytosol | - | FAEPRAA2165_01461 and FAEPRAA2165_02911 and FAEPRAA2165_03107 and FAEPRAA2165_01462 and FAEPRAA2165_01463 and FAEPRAA2165_02910 and FAEPRAA2165_03110 and FAEPRAA2165_01464 and FAEPRAA2165_03108 | -
FEOXAMR3: ferroxamine reductase | Reduced riboflavin_C17H22N4O6 + 2 ferroxamine → 2 H+ + Riboflavin_C17H20N4O6 + 2 Fe2+_Fe + 2 ferroxamine minus Fe(3)_C25H46N6O8 | cytosol | - | FAEPRAA2165_01461 and FAEPRAA2165_02911 and FAEPRAA2165_03107 and FAEPRAA2165_01462 and FAEPRAA2165_01463 and FAEPRAA2165_02910 and FAEPRAA2165_03110 and FAEPRAA2165_01464 and FAEPRAA2165_03108 | -